EC 1.4.1.26: 2,4-diaminopentanoate dehydrogenase (NAD(+))

Reaction catalysed:
- (2R,4S)-2,4-diaminopentanoate + NAD(+) + H2O = (2R)-2-amino-4-oxopentanoate + NH4(+) + NADH + H(+)
Other names: DAPDH
Comments:
- The enzyme, characterized from an unknown bacterium in an environmental sample, has some activity with (2R,4R)-2,4-diaminopentanoate.
- It has very low activity with NADP(+) (cf. EC 1.4.1.12).
Class: Oxidoreductases (EC 1.-.-.-) > Acting on the CH-NH2 group of donors (EC 1.4.-.-) > With NAD(+) or NADP(+) as acceptor (EC 1.4.1.-)
Rhea reactions: (2R,4S)-2,4-diaminopentanoate + NAD(+) + H2O = (2R)-2-amino-4-oxopentanoate + NH4(+) + NADH + H(+) (RHEA:24196)

Swiss-Prot proteins (1 in 1 organisms):
- Unknown prokaryotic organism: ord (C1FW05)
